# SARS coronavirus accessory protein 7b
KEGG ortholog K24582
Symbol: 7b

## Pathways
* Viral genome structure (map03230)
* Virion - Coronavirus (map03262)
* Coronavirus disease - COVID-19 (map05171)

## Networks
* SARS coronavirus 2 (SARS-CoV-2) (nt06171)
* TLR signaling (nt06517)
* SARS-CoV-2 nsp1/6/13, ORF3a/6/7b and M to IFN signaling pathway (N01321)
* SARS-CoV-2 nsp6/13 and ORF7a/7b to IFN signaling pathway (N01322)

## Functional classification
* KEGG Orthology (KO) > Brite Hierarchies > Viral protein families > Viral proteins
* Viral proteins > +ssRNA viruses > Coronavirus

## References
* Wu F et al. A new coronavirus associated with human respiratory disease in China. Nature 579:265-269 (2020) PMID:32015508
